# CFL2
Type: protein
Organism: Homo sapiens
Identifier: Q9Y281
Protein name: Cofilin-2

Curated causal relations that act on it:
1. LIMK1 (LIM domain kinase 1) down-regulates the activity of CFL2 by phosphorylation at Ser3 (sGVTVNDE).
  Evidence (PMID 9655398; Homo sapiens): Cofilin is known to be a potent regulator of actin filament dynamics, and its ability to bind and depolymerize actin is abolished by phosphorylation of serine residue at 3;. Here we show that lim-kinase 1 (limk-1), a serine/threonine kinase containing lim and pdz domains, phosphorylates cofilin at ser 3, both in vitro and in vivo
2. TESK1 (Dual specificity testis-specific protein kinase 1) down-regulates the activity of CFL2 by phosphorylation at Ser3 (sGVTVNDE).
  Evidence (PMID 11418599; Homo sapiens, testis): Like TESK1, TESK2 phosphorylated cofilin specifically at Ser-3 and induced formation of actin stress fibers and focal adhesionsExpression of cofilin or S3A-cofilin into HeLa cells induced marked decreases in rhodamine-phalloidin staining due to the actin binding and -depolymerizing activity of cofilin
3. TESK2 (Dual specificity testis-specific protein kinase 2) down-regulates the activity of CFL2 by phosphorylation at Ser3 (sGVTVNDE).
  Evidence (PMID 11418599; Homo sapiens, testis): Like TESK1, TESK2 phosphorylated cofilin specifically at Ser-3 and induced formation of actin stress fibers and focal adhesionsExpression of cofilin or S3A-cofilin into HeLa cells induced marked decreases in rhodamine-phalloidin staining due to the actin binding and -depolymerizing activity of cofilin